fatty acid β-oxidation V (unsaturated, odd number, di-isomerase-dependent)

Organisms with evidence: Arabidopsis thaliana
Source: PlantCyc 17.0

Identifier: PWY-6837
Pathway class: Fatty Acid Degradation
Linked pathways: a (5Z)-alkan-5-enoyl-CoA -> fatty acid β-oxidation II (plant peroxisome); a (2E)-2-enoyl-CoA -> fatty acid β-oxidation II (plant peroxisome)
Expected taxonomic range: Opisthokonta; Viridiplantae
References: PMID 16040662, 10455114

Summary:
This is an alternative degradation route of fatty acids with cis-double bonds on odd-number carbons, for example, oleate, that was proposed after the identification of a delta3,5-delta2,4-dienoyl-CoA isomerase from yeast [PMID 10455114]. The physiological role of the yeast DCI1 however remains unclear since yeast mutants with a deletion in DCI1 showed no deficiency in utilization of oleate [PMID 10455114]. Later, this pathway was thought to be present in Arabidopsis based on the identification of the Arabidopsis DCI1 [PMID 16040662, 17434787]. No genetics data are available for the Arabidopsis DCI1 thus its physiological role in fatty acid degradation is still unclear. In this pathway, unsaturated fatty acids with cis-double bonds on odd-number carbons (i.e. a double bond on the 9th position in the case of oleate) are converted to cis-5-enoyl-CoA after two rounds of core beta oxidation cycle. Instead of continuing for another round of core beta-oxidation cycle which would yield cis-3-enoyl-CoA to enter fatty acid β-oxidation III (unsaturated, odd number), cis-5-enoyl-CoA once being oxidized to trans-2,cis-5-dienoyl-CoA exits the core beta oxidation. It is converted to trans-3,cis-5-dienoyl-CoA by delta3,delta2-enoyl-CoA isomerase. Trans-3,cis-5-dienoyl-CoA is then converted by the di-isomerase delta3,5-delta2,4-dienoyl-CoA isomerase to trans-2,trans-4-dienoyl-CoA. The latter is further converted to trans-3-enoyl-CoA by 2,4-dienoyl-CoA reductase. Finally, trans-3-enoyl-CoA is converted to trans-2-enoyl-CoA to reenter core beta oxidation for complete degradation.

Steps:
1. a (5Z)-alkan-5-enoyl-CoA + dioxygen => a (2E,5Z)-alka-2,5-dienoyl-CoA + hydrogen peroxide (EC 1.3.3.6; RXN-12518)
   enzyme: acyl-CoA oxidase [Arabidopsis thaliana], encoded by ACX1 (AT4G16760), AT3G51840, AT5G65110
   enzyme: acyl-CoA oxidase [Arabidopsis thaliana], encoded by AT1G06290; located in peroxisome; evidence: PMID 15743450. Note: Arabidopsis thaliana has six acyl-CoA oxidase (ACX) genes. In vitro enzyme assays have determined substrate specificities for ACX1 (long chain), ACX2 (very-long chain), ACX3 (medium chain) and ACX4 (short chain). In vivo studies of enzyme activities using each ACX mutants confirmed in vitro results.
2. a (2E,5Z)-alka-2,5-dienoyl-CoA <=> a (3E,5Z)-alka-3,5-dienoyl-CoA (EC 5.3.3.8; RXN-12519)
   no enzyme is linked to this step in the database
3. a (3E,5Z)-alka-3,5-dienoyl-CoA => a (2E,4E)-2,4-dienoyl-CoA (EC 5.3.3.21; RXN-12520)
   enzyme: delta3,5-delta2,4-dienoyl-CoA isomerase [Arabidopsis thaliana], encoded by AT5G43280; located in peroxisome
4. a (2E,4E)-2,4-dienoyl-CoA + NADPH + H+ => a (3E)-3-enoyl-CoA + NADP+ (EC 1.3.1.124; RXN-7911)
   no enzyme is linked to this step in the database
5. a (3E)-3-enoyl-CoA <=> a (2E)-2-enoyl-CoA (EC 5.3.3.8; RXN-7836)
   enzyme: delta-3, delta2-enoyl-CoA isomerase [Cucumis sativus], gene not recorded
   enzyme: δ-3, δ-2-enoyl-CoA isomerase [Cucumis sativus], encoded by MFP-a; evidence: PMID 8051146. Note: At least three forms of multifunctional protein (MFP) have been purified from cucumber peroxisome. MFP I (74 kDa) is a trifunctional enzyme possessing 2-enoyl-CoA hydratase (L-3-hydroxyacyl-CoA hydro-lyase), D-3-hydroxyacyl-CoA epimerase and L-3-hydroxyacyl-CoA dehydrogenase activities. MFP II (76.5 kDa) and MFP III (81 kDa) are tetrafunctional enzymes having delta-3, delta2-enoyl-CoA isomerase, 2-enoyl-CoA hydratase (L-3-hydroxyacyl-CoA hydro-lyase), D-3-hydroxyacyl-CoA epimerase and L-3-hydroxyacyl-CoA dehydrogenase activities. In addition, a cDNA clone was reported to encode a tetrafunctional MFP but differs from MFP II and MFP III. Expressing the cDNA in E. coli and characterization of the purified recombinant protein revealed four activities, delta-3, delta2-enoyl-CoA isomerase, 2-enoyl-CoA hydratase (L-3-hydroxyacyl-CoA hydro-lyase), D-3-hydroxyacyl-CoA epimerase and L-3-hydroxyacyl-CoA dehydrogenase activities. The ratio of the four activities is 1:4000:3:20.
   enzyme: delta3, delta2-enoyl-CoA isomerase [Arabidopsis thaliana], encoded by IBR10 (AT4G14430); evidence: PMID 18657232, 17951448, 18725356. Note: ECI2 along with two other genes (ECI1, ECI3) in the Arabidopsis genome encode delta3-delta2-enoyl-CoA isomerases. Functional complementation experiments using a yeast mutant indicate that all three genes are functional. In vitro enzyme assays confirm the activity of ECI2 and ECI3. ECI1 and ECI2 are located in the peroxisome. The gene encoding this enzyme was also identified in a screen for indole-3-butyric acid (IBA)-resistant mutants and called IBR3. This enzyme is predicted to catalyze a step in a β-oxidation-like conversion of the IBA storage compound to the biologically active auxin, indole-3-acetic acid (IAA).
   enzyme: delta3, delta2-enoyl-CoA isomerase [Arabidopsis thaliana], encoded by AT1G65520, AT4G14440; evidence: PMID 18657232. Note: There are three genes in the Arabidopsis genome encoding delta3-delta2-enoyl-CoA isomerase. Functional complementation experiment of a yeast mutant indicated all three genes are functional. In vitro enzyme assay also confirmed activity of ECI2 and ECI3. However, unlike ECI1 and ECI2 which are located in the peroxisome, ECI3 is located in the cytosol, not a location where fatty acid degradation occurs. It was speculated that ECI3 may still function in the cis/trans isomerization of similar double bonds of cytosolic metabolites.
   enzyme: δ-3, δ-2-enoyl-CoA isomerase [Cucumis sativus], gene not recorded (protein MFP III); evidence: PMID 7766696, 8051146. Note: At least three forms of multifunctional protein (MFP) have been purified from cucumber peroxisome. MFP I (74 kDa) is a trifunctional enzyme possessing 2-enoyl-CoA hydratase (L-3-hydroxyacyl-CoA hydro-lyase), D-3-hydroxyacyl-CoA epimerase and L-3-hydroxyacyl-CoA dehydrogenase activities. MFP II (76.5 kDa) and MFP III (81 kDa) are tetrafunctional enzymes having delta-3, delta2-enoyl-CoA isomerase, 2-enoyl-CoA hydratase (L-3-hydroxyacyl-CoA hydro-lyase), D-3-hydroxyacyl-CoA epimerase and L-3-hydroxyacyl-CoA dehydrogenase activities. In addition, a cDNA clone was reported to encode a tetrafunctional MFP but differs from MFP II and MFP III. Expressing the cDNA in E. coli and characterization of the purified recombinant protein revealed four activities, delta-3, delta2-enoyl-CoA isomerase, 2-enoyl-CoA hydratase (L-3-hydroxyacyl-CoA hydro-lyase), D-3-hydroxyacyl-CoA epimerase and L-3-hydroxyacyl-CoA dehydrogenase activities. The ratio of the four activities is 1:4000:3:20.

Genes (9): ACX1, AT3G51840, AT5G65110, AT1G06290, AT5G43280, MFP-a, IBR10, AT1G65520, AT4G14440
